Interactions of Rev with host cellular proteins

Organism: Homo sapiens
Source: Reactome R-HSA-177243

In order to facilitate the transport of incompletely spliced HIV-1 transcripts, Rev shuttles between the cytoplasm and nucleus using host cell transport mechanisms (reviewed in Li et al. 2005). Nuclear import appears to be achieved by the association of Rev with importin-beta and B23 and docking at the nuclear pore through interactions between importin-beta and nucleoporins. The dissociation of Rev with the import machinery and the subsequent export of Rev-associated HIV-1 mRNA complex requires Ran-GTP. Ran GTP associates with importin-beta, displacing its cargo. Crm1 associates with the Rev:RNA complex and Ran:GTP and is believed to interact with nucleoporins facilitating docking of the RRE-Rev-CRM1-RanGTP complex to the nuclear pore and the translocation of the complex across the nuclear pore complex. In the cytoplasm, RanBP1 associates with Ran-GTP causing the Crm1-Rev-Ran-GTP complex to disassemble. The Ran GAP protein promotes the hydrolysis of RanGTP to Ran GDP. The activities of Ran GAP in the cytoplasm and Ran-GEF, which converts RAN-GDP to Ran-GTP in the nucleus, produce a gradient of Ran-GTP/GDP required for this shuttling of Rev and other cellular transport proteins.
References, PMID: 9837918

Parent pathway: Host Interactions of HIV factors
Sub-pathways:
- Nuclear import of Rev protein
- Rev-mediated nuclear export of HIV RNA

Participating genes (sub-pathways included) (37): AAAS, KPNB1, NDC1, NPM1, NUP107, NUP133, NUP153, NUP155, NUP160, NUP188, NUP205, NUP210, NUP214, NUP35, NUP37, NUP42, NUP43, NUP50, NUP54, NUP58, NUP62, NUP85, NUP88, NUP93, NUP98, POM121, POM121C, RAE1, RAN, RANBP1, RANBP2, RANGAP1, RCC1, SEC13, SEH1L, TPR, XPO1
Human immunodeficiency virus 1 genes: EMBL:AF033819
HIV-1 M:B_HXB2R genes: rev